Organism: Homo sapiens
Source: PhosphoSitePlus regulatory sites

Modified sites with a known effect (2):
- S34 phosphorylation: PPPAGLNsSWVELPM | domain BNIP3 | function: molecular association, regulation | process: autophagy, induced | protein binding: LC3B (induced) | PMID 28442745
- S35 phosphorylation: PPAGLNSsWVELPMN | domain BNIP3 | function: molecular association, regulation | process: autophagy, induced | protein binding: LC3B (induced) | PMID 28442745

Protein: BNIP3L (BCL2 interacting protein 3 like)
Protein type: Apoptosis; Endoplasmic reticulum; Membrane protein, integral; Mitochondrial; Nuclear envelope
UniProt: O60238
